Pathway: L-valine biosynthesis
Organism: Halalkalibacterium halodurans (strain ATCC BAA-125 / DSM 18197 / FERM 7344 / JCM 9153 / C-125) (Bacillus halodurans)

Class: Amino-acid biosynthesis

Sub-pathway: L-valine from pyruvate
Step 2 of 4: Ketol-acid reductoisomerase (NADP(+)), gene ilvC (BH3059), UniProt Q9K8E7, EC 1.1.1.86
  (2R)-2,3-dihydroxy-3-methylbutanoate + NADP(+) = (2S)-2-acetolactate + NADPH + H(+) [RHEA:22068]
  (2R,3R)-2,3-dihydroxy-3-methylpentanoate + NADP(+) = (S)-2-ethyl-2-hydroxy-3-oxobutanoate + NADPH + H(+) [RHEA:13493]
  Cofactors: Mg(2+)
  Evidence for the pathway: by sequence model
Step 3 of 4: Dihydroxy-acid dehydratase, gene ilvD (BH3062), UniProt Q9K8E4, EC 4.2.1.9
  (2R)-2,3-dihydroxy-3-methylbutanoate => 3-methyl-2-oxobutanoate + H2O [RHEA:24809]
  (2R,3R)-2,3-dihydroxy-3-methylpentanoate => (S)-3-methyl-2-oxopentanoate + H2O [RHEA:27694]
  Cofactors: [2Fe-2S] cluster, Mg(2+)
  Function: Functions in the biosynthesis of branched-chain amino acids. Catalyzes the dehydration of (2R,3R)-2,3-dihydroxy-3-methylpentanoate (2,3-dihydroxy-3-methylvalerate) into 2-oxo-3-methylpentanoate (2-oxo-3-methylvalerate) and of (2R)-2,3-dihydroxy-3-methylbutanoate (2,3-dihydroxyisovalerate) into 2-oxo-3-methylbutanoate (2-oxoisovalerate), the penultimate precursor to L-isoleucine and L-valine, respectively.
  Evidence for the pathway: by sequence model
